PdxR3 regulon
Oceanicaulis alexandrii HTCC2633, RegPrecise 3

Biological process: Metabolite transport; Pyridoxine/pyridoxal homeostasis
Regulator family: GntR/MocR
Regulator locus tag: OA2633_06364
Regulog: PdxR3 - Rhodobacterales
Regulator type: Transcription factor
Size: 1 genes in 1 operons
Method: comparative genomics reconstruction; positions are relative to the first gene's start codon

Regulated operons:
Operon COG2364
  Site: AGCGCCAAGGT-(4)-AGCTTGGCCCT-(7)-AAGGCCAAGCT at -61 (score 10.2)
  COG2364 (OA2633_06369): putative integral membrane protein
